Pathway figure: Metabolic cycles involved in methionine metabolism
Paper: Alterations of Methionine Metabolism as Potential Targets for the Prevention and Therapy of Hepatocellular Carcinoma. Rosa M. Pascale, et al. Medicina (Kaunas). 2019 Jun;55(6):296. PMC6631235, F1

Caption: Metabolic cycles involved in methionine metabolism. Substrates: Bet, betaine; Chol, choline; DMG, dimethylglycine; dSAM, decarboxylated S-adenosylmethionine; GN, glycine; GSH, reduced glutathione; HCyst, homocysteine; Me-THF, 5,10-methylenetetrahydrofolate; MTA, 5-methylthioadenosine; MTHF, 5-methyltetrahydrofolate; MTR, methylthioribose; Orn, ornithine; PC, phosphatidylcholine; PE, phosphatidylethanolamine; Putr, putrescine; SAH, S-adenosylhomocysteine; SAM S-adenosylmethionine; SN, sarcosine; SPD, spermidine; SPR, spermine; THF, tetrahydrofolate. Enzymes: 1, MATI/III, methyladenosyltransferase I/III; 2, MATII, methyladenosyltransferase II; 3, phosphatidylethanolamine N–methyltransferase; 4, various phospholipases; 5, choline oxidase; 6, betaine aldehyde dehydrogenase; 7, betaine homocysteine methyltransferase; 8, glycine N-methyltransferase; 9, various methyltransferases; 10, S-adenosylhomocysteine hydroxylase; 11, methyltetrahydrofolate reductase; 12, 5-10-methylene-tetrahydrofolate reductase; 13, methionine synthetase; 14, thymidylate synthetase; 15, dihydrofolate reductase; 16, formyltetrahydrofolate synthetase; 17, cystathionine synthetase; 18, S-adenosylmethionine decarboxylase; 19, ornithine decarboxylase; 20, spermine synthetase; 21, spermidine synthetase; 22, 5-methylthioadenosine nucleosidase. The dotted arrow indicates the “salving pathway” for methionine resynthesis.
